Caption: Proposed mechanistic hypothesis based on the published data and the results of the present study in patients with ADPKD. A vicious cycle is created, in which renal cysts activate the renin-angiotensin-aldosterone system (RAAS). The resulting increase in ANG II leads to 1) increased levels of endothelial nitric oxide synthase (NOS) inhibitor ADMA and SDMA that deplete nitric oxide (NO); 2) increased Hcy and SAH levels within the methylation pathway and lower SAM/SAH ratio, indicating diminished methylation capacity; and 3) increased metabolism of arachidonic acid (AA), leading to generation of proinflammatory and oxidative stress, accelerating prostaglandins. Oxidative stress, vascular inflammation, and endothelial dysfunction in turn augment the cyst compression of renal vasculature and activate RAAS.
Paper: Endothelial dysfunction and oxidative stress in polycystic kidney disease. Jelena Klawitter, et al. Am J Physiol Renal Physiol. 2014 Dec 1;307(11):F1198-F1206. PMC4254971, F4
Pathway figure: Proposed mechanistic hypothesis based on the published data and the results of the present study in patients with ADPKD
